Organism: Homo sapiens
Source: HGNC, mainclass

Members (3):
PUM1, PUM2, PUM3

Category: Pumilio homology domain containing